Relations of Homo sapiens SCN3B in Comparative Toxicogenomics Database, through Pathway Commons
Pathway Commons computed the links between genes from records about chemicals. Many just mean that two genes share a chemical or a treatment in the cited papers.

SCN3B is affected by 3-methylcholanthrene [PMID 20348232]; CGP 52608 [PMID 28238834]; Licochalcone B [PMID 33647349]; Manganese [PMID 17175027]; N(alpha)-methyl-L-tryptophan [PMID 31054353]; aflatoxin B1 [PMID 20106945]; all-trans-retinoic acid [PMID 21934132]; benzo[a]pyrene [PMID 21839799, 22228805, 22610609, 27901495, 32234424]; butanal [PMID 26079696]; cisplatin [PMID 21532991, 27392435]; cyclosporin A [PMID 20106945]; doxorubicin [PMID 29803840]; folic acid [PMID 21867686]; fulvestrant [PMID 31601247]; lead(0) [PMID 28903495]; manganese(II) chloride [PMID 17175027]; paracetamol [PMID 29067470]; silicon dioxide [PMID 22300531]; sodium arsenite [PMID 34032870]; sunitinib [PMID 31533062]; triclosan [PMID 30510588]; valproic acid [PMID 23179753, 25979313].
SCN3B is in a complex with AHR; RORA.